desvancosaminyl-vancomycin vancosaminetransferase
KEGG ortholog K16443
Symbol: gtfD
EC: 2.4.1.322

Reactions catalysed:
dTDP-L-vancosamine + Desvancosaminyl-vancomycin <=> dTDP + Vancomycin (R10833)

Pathways:
Biosynthesis of vancomycin group antibiotics (map01055)

Functional classification:
KEGG Orthology (KO) > Brite Hierarchies > Protein families: metabolism > Polyketide biosynthesis proteins
Enzymes > 2. Transferases > 2.4  Glycosyltransferases > 2.4.1  Hexosyltransferases > 2.4.1.322  devancosaminyl-vancomycin vancosaminetransferase
Polyketide biosynthesis proteins > Nonribosomal peptide tailoring proteins > Glycosyltransferase

Cross-references:
CAZy: GT1

References:
Xu L et al. Complete genome sequence and comparative genomic analyses of the vancomycin-producing Amycolatopsis orientalis. BMC Genomics 15:363 (2014) doi:10.1186/1471-2164-15-363
